The Uncharacterized Bacterial Protein-3 (UBP3) Family (TC 9.B.244)
============================================================

Transporter Classification Database family. Class 9: Incompletely Characterized Transport Systems; subclass 9.B: Putative transport proteins.

The Uncharacterized Bacterial Protein-3 (UBP3) Family

This family includes proteins from a variety of prokaryotes, both cultured and unculturable bacteria. They are of ~ 210 - 280 aas with 6 TMSs. In BLAST searches, they bring up various transporters of known function such as ABC transporters and inorganic phosphate carriers with poor scores. Glycosyl transferases do not come up. Therefore this family may be an uncharacterized family of transport proteins.